RHEA:74695: (+)-exo-beta-bergamotene + reduced [NADPH--hemoprotein reductase] + O2 = (5R)-hydroxy-beta-trans-bergamotene + oxidized [NADPH--hemoprotein reductase] + H2O + H(+)

Left side:
- (+)-exo-beta-bergamotene [(+)-exo-β-bergamotene]: CHEBI:193166; formula C15H24, charge 0; SMILES C=C1CC[C@H]2C[C@@H]1[C@]2(C)CCC=C(C)C
- reduced [NADPH--hemoprotein reductase]: GENERIC:11964; reactive part FMNH2 (CHEBI:57618)
- O2 [dioxygen]: CHEBI:15379; formula O2, charge 0; SMILES O=O
Right side:
- (5R)-hydroxy-beta-trans-bergamotene [(5R)-hydroxy-β-trans-bergamotene]: CHEBI:193167; formula C15H24O, charge 0; SMILES C=C1CC[C@@]2(O)C[C@@H]1[C@]2(C)CCC=C(C)C
- oxidized [NADPH--hemoprotein reductase]: GENERIC:11965; reactive part FMN (CHEBI:58210)
- H2O [water]: CHEBI:15377; formula H2O, charge 0; SMILES O
- H(+) [hydron]: CHEBI:15378; formula H, charge 1; SMILES [H+]
Reaction SMILES (left to right): C=C1CC[C@H]2C[C@@H]1[C@]2(C)CCC=C(C)C.CC1=C(C)C=C2C(=C1)NC1=C(NC(=O)NC1=O)N2C[C@H](O)[C@H](O)[C@H](O)COP(=O)([O-])[O-].O=O>>C=C1CC[C@@]2(O)C[C@@H]1[C@]2(C)CCC=C(C)C.CC1=C(C)C=C2C(=C1)/N=C1/C(=O)[N-]C(=O)N=C1N2C[C@H](O)[C@H](O)[C@H](O)COP(=O)([O-])[O-].[H]O[H].[H+]
Status: approved, chemically balanced.
Cross-references: MetaCyc RXN-23550; KEGG R13118
Comment: RHEA:74695 part of RHEA:74591

Literature: PMID:24568283
